MRX18 (SGD:S000000260)
GO-CAM causal activity model. Organism: Saccharomyces cerevisiae S288C.

Annotated activities:
- MRX18 has no recorded molecular function [no data found: GO_REF:0000015]
- MRX18 has no recorded biological process [no data found: GO_REF:0000015]
Other statements:
- MRX18 (located in cytoplasm) [high throughput direct assay: PMID 14562095]
- MRX18 (located in cytosol) [high throughput direct assay: PMID 26928762]
- MRX18 (located in mitochondrial intermembrane space) [direct assay: PMID 22984289]